OR1L8 (olfactory receptor, family 1, subfamily L, member 8)
Signalling relations curated in SPIKE. Organism: Homo sapiens.

Member of: Olfactory receptors-F1 (family)